OR52N2 (olfactory receptor, family 52, subfamily N, member 2)
Signalling relations curated in SPIKE. Organism: Homo sapiens.

- Member of: Olfactory receptors-F52 (family)